microRNA: mmu-miR-1193-5p
Species: Mus musculus
Database: miRTarBase
Content: experimentally tested microRNA to target interactions; genes are those of the organism named

Weak evidence from HITS-CLIP, PMID 23142080 (3):
D930020B18Rik, Fam161b, Plekhm3

Weak evidence from HITS-CLIP, PMID 25083871 (1):
Cnih3

Weak evidence from HITS-CLIP, PMID 26203562 (1):
Slc11a2
